FOSL2 (FOS-like antigen 2)
Signalling relations curated in SPIKE. Organism: Homo sapiens.

Member of: FOS (family)
Interacts with: TEF (IP) [PMID 16189514]; CEBPG (IP) [PMID 16189514]; DDIT3 (IP) [PMID 16189514]; JUNB (IP) [PMID 16189514]; FOS (IP) [PMID 16189514]